# Katanin complex, KATNAL1-KATNB1 variant
Organism: Homo sapiens
Complex Portal accession: CPX-6382
Assembly: Heterododecamer

Uses the energy of ATP hydrolysis to sever microtubules enabling reorganisation during mitosis, meiosis, and development. Localizes to spindle poles during mitosis and plays an important role in spindle organization.

Properties: Initially forrms a heterodimer with a poor propensity for oligomerization due to existing in a self-inhibited AAA ATPase conformation. Heterodimerization creates a binding site for ASPM (Q8IZT6) or patronin/CAMSAP (Q5T5Y3/Q08AD1/Q9P1Y5) which results in recruitment to the microtubule. Katanin heterodimers diffuse along microtubule lattices, bind ATP, and begin to assemble into right-handed open rings. Initially, the open right-handed spiral of ATP-bound protomers appear to thread the beta-tubulin C-terminal domain into its pore through the approximately 40A gap in the ring. On hydrolysis of the ATP bound to three adjacent protomers and release of nucleotide from one protomer, the right-handed spiral is suggested to close into a flat ring encircling the beta-tubulin tail. Hydrolysis of the ATPs associated with the remaining three protomers may then result in the flat hexameric ring transitioning to a left-handed spiral conformation with five ADP protomers and one nucleotide-free protomer. This may induce the removal of an alpha-beta-tubulin dimer from the microtubule lattice. The hexamers then appear to rapidly disassemble and are probably not processive enzymes.

Gene Ontology: cytoplasmic microtubule organization (GO:0031122); microtubule-severing ATPase activity (GO:0008568); katanin complex (GO:0008352); microtubule cytoskeleton (GO:0015630)

Components:
- ATP (CHEBI:15422), 6 copies
- KATNB1 (Katanin p80 WD40 repeat-containing subunit B1, UniProt Q9BVA0), 6 copies
- KATNAL1 (Katanin p60 ATPase-containing subunit A-like 1, UniProt Q9BW62), 6 copies

EC: 5.6.1.1
hu.MAP: huMAP3_04019.1
Evidence: physical interaction evidence used in manual assertion (ECO:0000353); intact:EBI-16422186
References: PMID 28436967, PMID 28783150, PMID 29752405